MNXR151648: L-ascorbate transport via PEP:Pyr PTS

Reaction: H(+) (MNXM1) [side 1] + L-ascorbate (MNXM727871) [side 2] + phosphoenolpyruvate (MNXM73) [side 1] = pyruvate (MNXM23) [side 1] + L-ascorbate-6-phosphate (MNXM733261) [side 1]
Mass and charge balanced. Transport between compartments.
Compounds:
- H(+) (MNXM1; mnx:PROTON), H, charge 1, SMILES [H+]
- L-ascorbate (MNXM727871; chebi:38290), C6H7O6, charge -1, SMILES O=C1O[C@H]([C@@H](O)CO)C([O-])=C1O
- phosphoenolpyruvate (MNXM73; chebi:58702), C3H2O6P, charge -3, SMILES C=C(OP(=O)([O-])[O-])C(=O)[O-]
- pyruvate (MNXM23; chebi:15361), C3H3O3, charge -1, SMILES CC(=O)C(=O)[O-]
- L-ascorbate-6-phosphate (MNXM733261; biggM:ascb6p), C6H7O9P, charge -2, SMILES O=C1OC(C(O)COP(=O)([O-])O)C([O-])=C1O

The same reaction in each source database:
- BiGG ASCBpts (L-ascorbate transport via PEP:Pyr PTS): L-ascorbate-6-phosphate [cytosol] + Pyruvate [cytosol] = Phosphoenolpyruvate [cytosol] + L-Ascorbate [extracellular]
- BiGG ASCBptspp (L-ascorbate transport via PEP:Pyr PTS (periplasm)): L-ascorbate-6-phosphate [cytosol] + Pyruvate [cytosol] = Phosphoenolpyruvate [cytosol] + L-Ascorbate [periplasm]
